2,4-Dinitrophenol
Caenorhabditis elegans, Comparative Toxicogenomics Database, MeSH D019297

Interactions in context:
- EAT-3 gene mutant form results in increased susceptibility to 2,4-Dinitrophenol (PMID 28602540)
- FZO-1 gene mutant form results in increased susceptibility to 2,4-Dinitrophenol (PMID 28602540)
- PINK-1 gene mutant form affects the susceptibility to 2,4-Dinitrophenol (PMID 28602540)
